Organism: Bos taurus
Type: enzyme
EC: 2.6.1.1
General function: Amino acid transport and metabolism
Specific function: Catalyzes the irreversible transamination of the L-tryptophan metabolite L-kynurenine to form kynurenic acid (KA). Plays a key role in amino acid metabolism. Important for metabolite exchange between mitochondria and cytosol. Facilitates cellular uptake of long-chain free fatty acids (By similarity).

## Reactions
L-Aspartic acid + Oxoglutaric acid <=> Oxalacetic acid + L-Glutamic acid

## Associated metabolites
L-Glutamic acid; L-Aspartic acid; Oxoglutaric acid; Oxalacetic acid; Pyridoxal 5'-phosphate

Protein: Aspartate aminotransferase, mitochondrial (gene GOT2, UniProt P12344, BMDBP00569)